Ortholog: transducin beta-like protein 2
KEGG ortholog K23325
Symbol: TBL2

Diseases
- Williams-Beuren syndrome (H01439)

Functional classification
- KEGG Orthology (KO) > Brite Hierarchies > Protein families: genetic information processing > Translation factors
- Translation factors > Eukaryotic type > Initiation factors > Initiation associated factors

Genes in model organisms
- Homo sapiens (human): TBL2
- Mus musculus (house mouse): Tbl2
- Caenorhabditis elegans (nematode): F46C5.9
- Arabidopsis thaliana (thale cress): AT4G00090
- Rattus norvegicus (rat): Tbl2
- Danio rerio (zebrafish): tbl2
- Oryza sativa japonica (Japanese rice): 4334851

Cross-references
- GO: 0031369

References
- Perez Jurado LA et al. TBL2, a novel transducin family member in the WBS deletion: characterization of the complete sequence, genomic structure, transcriptional variants and the mouse  ortholog. Cytogenet Cell Genet 86:277-84 (1999) doi:10.1159/000015319
